Organism: Thermotogales
Source: RegPrecise 3
Regulator type: Transcription factor
Genomes: Thermotoga sp. RQ2 (3 genes); Thermotoga maritima MSB8 (3 genes); Thermotoga neapolitana DSM 4359 (3 genes); Fervidobacterium nodosum Rt17-B1 (3 genes); Thermotoga petrophila RKU-1 (3 genes); Thermosipho melanesiensis BI429 (7 genes); Thermotoga lettingae TMO (3 genes); Thermosipho africanus TCF52B (7 genes); Thermotoga naphthophila RKU-10 (3 genes)
Most common sites: ATGTCTGTGATACTGAACAA, TTGTCAACTATAGTGGACAA, TTGTCAACTATAGTGGTCAA, TTGTTCACTTAAGTAAACAT, TTGTTTAGTATTATAGACAT, TTGTTGAGGATAATTGACAA

Regulated gene orthologs, most conserved first:
- puuR (Predicted transcriptional regulator of spermidine biosynthesis, Xre family): 9 of 9 genomes (TRQ2_0273, TM0656, CTN_0001, Fnod_1325, Tpet_0275, Tmel_0572, Tlet_0752, THA_1405, Tnap_0452)
- speD (S-adenosylmethionine decarboxylase proenzyme (EC 4.1.1.50), prokaryotic class 1B): 9 of 9 genomes (TRQ2_0274, TM0655, CTN_0002, Fnod_1327, Tpet_0276, Tmel_0571, Tlet_0753, THA_1404, Tnap_0451)
- speE (Spermidine synthase (EC 2.5.1.16)): 9 of 9 genomes (TRQ2_0275, TM0654, CTN_0003, Fnod_1326, Tpet_0277, Tmel_0570, Tlet_0754, THA_1403, Tnap_0450)
- potF (Spermidine Putrescine ABC transporter putrescine-binding protein PotF (TC 3.A.1.11.2)): 2 of 9 genomes (Tmel_0569, THA_1402)
- potA (Spermidine Putrescine transport ATP-binding protein PotA (TC 3.A.1.11.1)): 2 of 9 genomes (Tmel_0568, THA_1401)
- potB (Spermidine Putrescine ABC transporter permease component PotB (TC 3.A.1.11.1)): 2 of 9 genomes (Tmel_0567, THA_1400)
- potC (Spermidine Putrescine ABC transporter permease component potC (TC_3.A.1.11.1)): 2 of 9 genomes (Tmel_0566, THA_1399)

Regulog: PuuR - Thermotogales
Biological process: Spermidine biosynthesis
Effector: Putrescine
Regulator family: XRE
